Compound: Tryprostatin A
KEGG compound C20607
Also called: (3S,8aS)-3-{[6-Methoxy-2-(3-methylbut-2-en-1-yl)-1H-indol-3-yl]methyl}hexahydropyrrolo[1,2-a]pyrazine-1,4-dione

[Properties]
* Formula: C22H27N3O3
* Exact mass: 381.2052
* Mol weight: 381.4681

[Reactions]
* Tryprostatin A + [Reduced NADPH---hemoprotein reductase] + Oxygen <=> Fumitremorgin C + [Oxidized NADPH---hemoprotein reductase] + 2 H2O (R10416, EC 1.14.19.71, 1.14.21.10)
* S-Adenosyl-L-methionine + 6-Hydroxytryprostatin B <=> S-Adenosyl-L-homocysteine + Tryprostatin A (R10588, EC 2.1.1.293)

[Pathways]
* Staurosporine biosynthesis (map00404)
* Metabolic pathways (map01100)
* Biosynthesis of secondary metabolites (map01110)

[Modules]
* Fumitremorgin alkaloid biosynthesis, tryptophan + proline => fumitremorgin C/A (M00786)

[Cross-references]
* PubChem: 172232334
